Organism: Escherichia coli (strain SMS-3-5 / SECEC)

Sub-pathway: oxaloacetate from (S)-malate (quinone route)
Step 1 of 1: Probable malate:quinone oxidoreductase, gene mqo (EcSMS35_2359), UniProt B1LKV7, EC 1.1.5.4
  (S)-malate + a quinone = a quinol + oxaloacetate [RHEA:46012]
  Cofactors: FAD
  Evidence for the pathway: by sequence model

Sub-pathway: succinate from succinyl-CoA (ligase route)
Step 1 of 1: Succinate--CoA ligase [ADP-forming] subunit beta, gene sucC (EcSMS35_0740), UniProt B1LLG1, EC 6.2.1.5
  succinyl-CoA + ADP + phosphate => succinate + ATP + CoA [RHEA:17661]
  succinyl-CoA + GDP + phosphate => GTP + succinate + CoA [RHEA:22120]
  Cofactors: Mg(2+)
  Evidence for the pathway: by sequence model

Pathway: tricarboxylic acid cycle (carbohydrate metabolism) in Escherichia coli (strain SMS-3-5 / SECEC).
